Text mining of the figure suggests these Homo sapiens genes: EGF, LPA, IGF1, FAT4, GAB2, LSR, USP51, LATS1, LATS2, CCND1, MACF1, CDH2

Caption: A schematic diagram showing the proposed mechanism by which the Hippo signaling pathway regulates endometrial cancer. The Hippo pathway activates the PI3K/AKT pathway via growth factors, including 1-oleoyl-2-hydroxy-sn-glycerol-3-phosphate (LPA), EGF, insulin, and IGF1, resulting in YAP and TAZ dephosphorylation, leading to nuclear translocation and TEAD transcriptional activation. MIR31 significantly inhibits the luciferase activity of mRNA binding to the LATS2 3’-UTR, and the downregulation of LATS2 leads to the dephosphorylation of YAP, promotes the translocation of YAP into the nucleus, and increases the transcription of CCND1. Inactivation of deubiquitinating enzyme USP51 inhibits FAT4, resulting in decreased phosphorylation of LATS1/2 and YAP, while increased YAP nuclear translocation and loss of LSR upregulate TEAD/AREG in EC cells, which promote proliferation and invasion. YAP/TEAD-AP1 cooperation engages SRC1-3 coactivators and drives downstream gene expression to regulate endometrial cancer cell migration and invasion. Verteporfin induces YAP retention in the cytoplasm through increasing levels of 14-3-3 and blocks the transcriptional activation of targets downstream of YAP.
Paper: The HIPPO pathway in gynecological malignancies. Dongying Wang, et al. Am J Cancer Res. 2020;10(2):610-629. PMC7061741, F6
Pathway figure: Schematic diagram showing the proposed mechanism by which the Hippo signaling pathway regulates endometrial cancer
